Pathway figure: Early steps in alkyl-phospholipid biosynthetic pathway in the peroxisome and two defective mutant cells
Paper: Peroxisome dependency of alkyl-containing GPI-anchor biosynthesis in the endoplasmic reticulum. Noriyuki Kanzawa, et al. Proc Natl Acad Sci U S A. 2009 Oct 20;106(42):17711-17716. PMC2764918, F1

Caption: Early steps in alkyl-phospholipid biosynthetic pathway in the peroxisome and two defective mutant cells. NRel-4 and NZel-1 derived from CHO cells are defective in dihydroxyacetone-phosphate acyltransferase (DHAP-ATase) and 1-alkyl-dihydroxyacetone-phosphate (alkyl-DHAP) synthase, respectively.
